L-methionine biosynthesis via salvage pathway in Saccharolobus solfataricus (strain ATCC 35092 / DSM 1617 / JCM 11322 / P2) (Sulfolobus solfataricus)

Class: Amino-acid biosynthesis

Sub-pathway: S-methyl-5-thio-alpha-D-ribose 1-phosphate from S-methyl-5'-thioadenosine (phosphorylase route)
Step 1 of 1: S-methyl-5'-thioadenosine phosphorylase, gene mtnP (SSO2343), UniProt Q97W94, EC 2.4.2.28
  S-methyl-5'-thioadenosine + phosphate = 5-(methylsulfanyl)-alpha-D-ribose 1-phosphate + adenine [RHEA:11852]
  Evidence for the pathway: by sequence model
